Relations of Homo sapiens GPX6 in KEGG, through Pathway Commons
These relations were computed from reaction records, so a cited paper may support only one of the underlying steps.

GPX6 catalyses a step that follows the step catalysed by AGXT; ALDH1A1; AOC1 [PMID 3619451, 3693360, 7040832, 8144586, 9639555, 10047787 and 3 more]; AOC2 [PMID 3619451, 3693360, 9639555, 17400359, 18936159, 19219623 and 1 more]; AOC3 [PMID 3619451, 3693360, 8920635, 9639555, 9653080, 17400359 and 3 more]; AOX1 [PMID 43154, 11050152, 14709625]; BCAT2; CAT; CYP1A2; DAO [PMID 16616139]; DDO; GLO1; HAGH; HAO2; IL4I1 [PMID 3619451, 3693360, 9639555, 17356132, 18936159, 19219623]; MAOA [PMID 3996536, 4156831, 11134050, 11812236]; MAOB [PMID 3996536, 4156831, 11134050, 16402116]; PIPOX [PMID 10642506, 10772957]; PNPO [PMID 12824491]; PPOX [PMID 8771201]; PRDX6; SARDH; SUOX [PMID 956383]; TAT; XDH [PMID 6094556].